Enzyme: precondylocarpine acetate synthase
EC 1.21.3.11
Class: Oxidoreductases > Catalysing the reaction X-H + Y-H = X-Y > With oxygen as acceptor
Systematic name: stemmadenine acetate:oxygen oxidoreductase
Also called: PAS (gene name)

Reaction
  stemmadenine acetate + O2 = precondylocarpine acetate + H2O2

Reactions in KEGG
  Stemmadenine acetate + Oxygen <=> Precondylocarpine acetate + Hydrogen peroxide (R13344)

Substrates
  stemmadenine acetate; O2

Products
  precondylocarpine acetate; H2O2

Pathways
  Indole alkaloid biosynthesis (map00901)
  Metabolic pathways (map01100)
  Biosynthesis of secondary metabolites (map01110)

Comment
  The enzyme, characterized from the plant Catharanthus roseus (Madagascar periwinkle), participates in a pathway that leads to the production of a number of monoterpene alkaloids, as well as the bisindole alkaloids vinblastine and vincristine, which are used as anticancer drugs. The enzyme is similar to berberine bridge enzymes such as EC 1.21.3.3, reticuline oxidase, and requires an FAD cofactor.

Orthologs
  precondylocarpine acetate synthase (PAS, K27792)

History
  EC 1.21.3.11 created 2024

References
  Caputi L et al. Missing enzymes in the biosynthesis of the anticancer drug vinblastine in Madagascar periwinkle. Science 360:1235-1239 (2018) PMID:29724909
